ACTB (Homo sapiens): relations recorded in PhosphoSitePlus

ACTB has its phosphorylation controlled by PLK1 [PMID 18510355, 19764811, 20068231, 20071362, 20833797, 21712546 and 7 more].